Pathway figure: Signaling and transcriptional regulation of Th17 polarization
Paper: Essentials of Th17 cell commitment and plasticity. Pawel Muranski, et al. Blood. 2013 Mar 28;121(13):2402-2414. PMC3612853, F1
Text mining of the figure suggests these Homo sapiens genes: IL23R, AHR, IL21R, STAT3, MTOR, IRF4, TGFB3, BATF, RUNX1, RORA, FOXP3, IFNG, GATA3, RARA, STAT6, STAT1, STAT4, IL4R

Caption: Schematic representation of signaling and transcriptional regulation of Th17 polarization. Th17 cells are induced upon T-cell receptor activation in the presence of cytokines that activate Stat3, including IL-6, IL-21, and IL-23. IL-12 and IFN-γ, which signal via Stat4 and Stat1, respectively, promote type 1 differentiation and inhibit Th17 polarization. However, IL-23 also activates Stat4 (not shown), and it remains perplexing that animals deficient in Stat4 have impaired functionality of Th17 cells. Similarly, IL-4 signaling via Stat6 inhibits Th17 polarization and promotes type 2 differentiation. Phosphorylated Stat3 (pStat3) binds to the promoter regions and activates transcription of genes encoding master regulators of Th17 polarization: rorc (encoding Rorγt) and rora (encoding Rora) transcription factors. Batf and Irf4 form a functional complex that plays a central role in Rorγt-mediated activation of the type 17 molecular signature. Together with pStat3, Rorγt and Rorα activate the expression of genes encoding canonical Th17-associated cytokines IL-17A and IL-17F, as well as IL-21, IL-22, and others. IL-6–induced activation of Stat3 also augments the expression of the IL-23 receptor (IL-23R), thus increasing the sensitivity of early Th17 cells to the polarizing effects of IL-23. pStat3 also induces expression of Hif1α, which inhibits FoxP3 and promotes Th17 differentiation. IL-21 secreted by early Th17 cells acts in a self-amplified autocrine loop via the IL-21 receptor. IL-1 promotes Th17 polarization via activities of p38 mitogen-activated protein kinase (MAPK) and the Akt/mTOR pathway. IL-1 also induces Irf4, which directly augments IL-21 secretion. Th17 polarization is also increased by activation of aryl hydrocarbon receptors (Ahr). TGF-β1 signals via Smads that most likely limit expression of genes encoding T-bet, Gata3, and other Th1- and Th2-associated factors, thus increasing Th17 differentiation. TGF-β1 signaling in conjunction with retinoic acid (RA) and IL-2–induced pStat5 promotes FoxP3 expression and Treg differentiation. RA has been shown to either limit or (in lower concentrations) augment Th17 polarization. pStat5 directly inhibits pStat3 binding to IL-17 promoter (not shown). Both FoxP3 and Rorγt form complexes with Runx1 and reciprocally regulate each other.
